Drug: Cloperastine Hydrochloride (JP19)
KEGG drug D01609
Also called: Hustazol (TN)

[Properties]
* Formula: C20H24ClNO. HCl
* Exact mass: 365.1313
* Mol weight: 366.32

[Efficacy]
* Antitussive

[Classification]
* Anatomical Therapeutic Chemical (ATC) classification > R RESPIRATORY SYSTEM > R05 COUGH AND COLD PREPARATIONS > R05D COUGH SUPPRESSANTS, EXCL. COMBINATIONS WITH EXPECTORANTS > R05DB Other cough suppressants > R05DB21 Cloperastine
* Therapeutic category of drugs in Japan > 2  Agents affecting individual organs > 22  Respiratory organ agents > 222  Antitussives > 2229  Others
* Risk category of Japanese OTC drugs > Second-class OTC drugs > Inorganic and organic chemicals > Cloperastine
* Drugs listed in the Japanese Pharmacopoeia > Chemicals

[Comment]
* Diphenhydramine derivative
* Therapeutic category: 2229
* ATC code: R05DB21
* Chemical structure group: DG01091
* Product (DG01091): D01569<JP> D01609<JP>

[Cross-references]
* CAS: 14984-68-0
* PubChem: 7848672
* ChEBI: 31420
* LigandBox: D01609
* J-GLOBAL: J252.946G
